# Lymphoma, Extranodal NK-T-Cell
Organism: Homo sapiens
Source: DisGeNet, disease

Members (2):
1. CFLAR, JAK3